Type: protein
Organism: Homo sapiens

Curated causal relations that act on it:
- ACVR1B (Activin receptor type-1B) stabilizes [this protein] (indirect).
  Evidence (PMID 2920215; Homo sapiens; Regulation): Activin, also named FSH-releasing protein, was previously shown to induce hemoglobin accumulation in K562 cells and potentiate the proliferation and differentiation of CFU-E in human bone marrow cultures.
- ARSA (Arylsulfatase A) up-regulates the activity of [this protein] by acetylation.
  Evidence (PMID 237937; Homo sapiens; Regulation): ASA acetylates hemoglobin. Purified acetylated hemoglobin had a slightly increased oxygen affinity and decreased heme-heme interaction.
- AHSP (Alpha-hemoglobin-stabilizing protein) stabilizes [this protein] by binding.
  Evidence (PMID 18179859; Homo sapiens; Regulation): α-Hemoglobin stabilizing protein (AHSP) binds α-hemoglobin (Hb), avoiding its precipitation and its pro-oxidant activity.
- heme (small molecule) up-regulates the activity of [this protein] by chemical activation.
  Evidence (PMID 26557657; Homo sapiens): Heme is a prosthetic group comprising ferrous iron (Fe2+) and protoporphyrin IX and is an essential cofactor in various biological processes such as oxygen transport (hemoglobin) and storage (myoglobin) and electron transfer (respiratory cytochromes) in addition to its role as a structural component of hemoproteins.
- EGF (Pro-epidermal growth factor) increases the expression of [this protein] by transcriptional regulation (indirect).
  Evidence (PMID 9168989; Mus musculus; Regulation): We describe the roles of Stat5 and of these tyrosine residues in the EPOR in the erythroid differentiation of murine hematopoietic cell line SKT6 which produces hemoglobin in response to EPO. Chimeric receptors carrying the extracellular domain of the EGF receptor and the intracellular domain of the EPOR were introduced into SKT6 cells. Like EPO, EGF equally activated Stat5 and induced hemoglobin.
- EPAS1 (Endothelial PAS domain-containing protein 1) increases the expression of [this protein] by transcriptional regulation (indirect).
  Evidence (PMID 20534544; Homo sapiens; Regulation): We used genomic and candidate gene approaches to search for evidence of such genetic selection. First, a genome-wide allelic differentiation scan (GWADS) comparing indigenous highlanders of the Tibetan Plateau (3,200-3,500 m) with closely related lowland Han revealed a genome-wide significant divergence across eight SNPs located near EPAS1. This gene encodes the transcription factor HIF2alpha, which stimulates production of red blood cells and thus increases the concentration of hemoglobin in blood.
- EPO (Erythropoietin) increases the expression of [this protein] by transcriptional regulation (indirect).
  Evidence (PMID 9168989; Mus musculus, hematopoietic cell; Regulation): We describe the roles of Stat5 and of these tyrosine residues in the EPOR in the erythroid differentiation of murine hematopoietic cell line SKT6 which produces hemoglobin in response to EPO. Chimeric receptors carrying the extracellular domain of the EGF receptor and the intracellular domain of the EPOR were introduced into SKT6 cells. Like EPO, EGF equally activated Stat5 and induced hemoglobin.
- ETV6 (Transcription factor ETV6) increases the expression of [this protein] by transcriptional regulation (indirect).
  Evidence (PMID 15958056; Homo sapiens; Regulation of expression): Upon erythropoietin exposure, overexpressed TEL stimulated hemoglobin synthesis
- MAPK11 (Mitogen-activated protein kinase 11) increases the expression of [this protein] by transcriptional regulation (indirect).
  Evidence (PMID 20162623; Homo sapiens; Indirect:regulation): Our results demonstrate that activin A induced Hb synthesis and promoter activation of the specific erythroid gene, ζ-globin, through p38α and p38β isoforms and their activator, MKK6 (mitogen-activated protein kinase kinase 6).
- MAPK14 (Mitogen-activated protein kinase 14) increases the expression of [this protein] by transcriptional regulation (indirect).
  Evidence (PMID 20162623; Homo sapiens; Indirect:regulation): Our results demonstrate that activin A induced Hb synthesis and promoter activation of the specific erythroid gene, ζ-globin, through p38α and p38β isoforms and their activator, MKK6 (mitogen-activated protein kinase kinase 6).
- STAT5A (Signal transducer and activator of transcription 5A) increases the expression of [this protein] by transcriptional regulation (indirect).
  Evidence (PMID 9168989; Mus musculus, hematopoietic cell; Regulation): We describe the roles of Stat5 and of these tyrosine residues in the EPOR in the erythroid differentiation of murine hematopoietic cell line SKT6 which produces hemoglobin in response to EPO. Chimeric receptors carrying the extracellular domain of the EGF receptor and the intracellular domain of the EPOR were introduced into SKT6 cells. Like EPO, EGF equally activated Stat5 and induced hemoglobin.
- TGFB1 (Transforming growth factor beta-1 proprotein) increases the expression of [this protein] by transcriptional regulation (indirect).
  Evidence (PMID 8142649; Homo sapiens; Regulation): Basic fibroblast growth factor (bFGF) and transforming growth factor-beta 1 (TGF-beta) have both been shown to act on hematopoietic progenitor cells. bFGF antagonized the TGF-beta-mediated induction of hemoglobin in a dose-dependent manner, with 0.1 ng/mL bFGF inhibiting hemoglobin induction by 40% and 10 ng/mL bFGF completely abrogating hemoglobin production.
- HMOX1 (Heme oxygenase 1) down-regulates the activity of [this protein].
  Evidence (PMID 10490932; Homo sapiens; Regulation): Heme oxygenase (HO), by catabolizing heme to bile pigments, down-regulates cellular hemoprotein, hemoglobin, and heme
- HMOX2 (Heme oxygenase 2) down-regulates the activity of [this protein].
  Evidence (PMID 10490932; Homo sapiens; Regulation): Heme oxygenase (HO), by catabolizing heme to bile pigments, down-regulates cellular hemoprotein, hemoglobin, and heme
- HP (Haptoglobin) down-regulates the quantity of [this protein] by binding.
  Evidence (PMID 9315856; Homo sapiens; Regulation of binding): Haptoglobin forms a complex of extremely high affinity with Hb via a well-characterized globin site. Our results show that upon Hb-haptoglobin binding, the globin radical, loses its ability to be terminated by forming globin dimers.
- CPM (Carboxypeptidase M) down-regulates the activity of [this protein] by cleavage at Tyr141 (STVLTSKyR).
  Evidence (PMID 8635221; in vitro): Both human plasma carboxypeptidase N (CPN) and membrane-bound carboxypeptidase M (CPM) released the C-terminal arginine (alpha-Arg141) of the alpha chain of human adult hemoglobin. Thus, the hydrolysis of hemoglobin by CPM and CPN demonstrated the contribution of the alpha-Arg141 residue to sustaining the tetrameric structure of hemoglobin and its normal oxygen affinity and vasoactivity.
- CPN1 (Carboxypeptidase N catalytic chain) down-regulates the activity of [this protein] by cleavage at Tyr141 (STVLTSKyR).
  Evidence (PMID 8635221; in vitro): Both human plasma carboxypeptidase N (CPN) and membrane-bound carboxypeptidase M (CPM) released the C-terminal arginine (alpha-Arg141) of the alpha chain of human adult hemoglobin. Thus, the hydrolysis of hemoglobin by CPM and CPN demonstrated the contribution of the alpha-Arg141 residue to sustaining the tetrameric structure of hemoglobin and its normal oxygen affinity and vasoactivity.
- EIF2AK1 (Eukaryotic translation initiation factor 2-alpha kinase 1) represses the expression of [this protein] by transcriptional regulation (indirect).
  Evidence (PMID 19946423; Homo sapiens; Regulation of expression): Translation of α- and β-globin is tightly controlled by eIF2 and downregulated by HRI.
- FGF2 (Fibroblast growth factor 2) represses the expression of [this protein] by transcriptional regulation (indirect).
  Evidence (PMID 8142649; Homo sapiens; Regulation): Basic fibroblast growth factor (bFGF) and transforming growth factor-beta 1 (TGF-beta) have both been shown to act on hematopoietic progenitor cells. bFGF antagonized the TGF-beta-mediated induction of hemoglobin in a dose-dependent manner, with 0.1 ng/mL bFGF inhibiting hemoglobin induction by 40% and 10 ng/mL bFGF completely abrogating hemoglobin production.
- HOXB6 (Homeobox protein Hox-B6) represses the expression of [this protein] by transcriptional regulation.
  Evidence (PMID 15269212; Homo sapiens, K-562 cell): HOXB6 protein represses globin transcript levels in stably transfected K562 cells in a DNA-binding dependent fashion.
- MIF (Macrophage migration inhibitory factor) represses the expression of [this protein] by transcriptional regulation (indirect).
  Evidence (PMID 16636133; Homo sapiens, K-562 cell; Regulation of expression): MIF inhibits cytodifferentiation and hemoglobin synthesis of MEL cells.

Regulated entity: HBA1
Identifier: P69905
Protein name: Hemoglobin subunit alpha